Renin–Angiotensin System in the Tumor Microenvironment of Glioblastoma
The Renin–Angiotensin System in the Tumor Microenvironment of Glioblastoma. Michael O’Rawe, et al. Cancers (Basel). 2021 Aug;13(16):4004. PMC8392691, F2

A schema showing the effect of the renin–angiotensin system (RAS) and its convergent signaling pathways on the tumor microenvironment to influence cellular proliferation, invasiveness, and cell survival in cancer development. The RAS interacts with downstream pathways, such as the Ras/RAF/MEK/ERK (light blue) pathway and the PI3K/AKT/mTOR (dark blue) pathway, and the upstream Wnt/β-catenin pathway (intermediate blue) that influence cellular proliferation, migration, inhibition of apoptosis, migration, and invasion (see text). PRR, pro-renin receptor; LRP6, low-density lipoprotein receptor-related protein; Fzd, frizzled receptor; Cath G, cathepsin G; Cath B, cathepsin B; Cath D, cathepsin D; ACE1, angiotensin-converting enzyme 1; ACE2, angiotensin-converting enzyme 2; ADP, adenosine diphosphate; AGT, angiotensinogen; ATP, adenosine triphosphate; Ang(1–7), angiotensin (1–7); Ang(1–9), angiotensin (1–9); AP-A, aminopeptidase-A; NEP, neutral endopeptidase; AP-N, aminopeptidase-N; ATI, angiotensin I; ATII, angiotensin II; ATIII, angiotensin III; ATIV, angiotensin IV; AT1R, angiotensin II receptor 1; AT2R, angiotensin II receptor 2; AT4R, angiotensin II receptor 4; MrgD, Mas-related-G protein coupled receptor; MasR, Mas receptor; mTOR, mammalian target of rapamycin; NF-κB, nuclear factor kappa B; TGF-β1, transforming growth factor-β1; V-ATPase, vacuolar H+-adenosine triphosphate.

Text mining of the figure suggests these Homo sapiens genes: ACE2, CTNNB1, AXIN2, ATR, MTOR
